OptFlux repository model iAK692: Histidine Metabolism
Organism: an organism that the file does not name
11 reactions and 15 genes.

1. SP0310, EC 2.7.6.1
   ATP + D-ribose-5-phosphate <=> 5-phosphoribosyl 1-pyrophosphate + AMP + H+  (cytosol)
   Genes: SPLC1_S208290

2. SP0087, EC 2.4.2.17
   5-phosphoribosyl 1-pyrophosphate + ATP => diphosphate + phosphoribosyl-ATP  (cytosol)
   Genes: SPLC1_S550630

3. SP0088, EC 3.6.1.31
   phosphoribosyl-ATP + H2O => phosphoribosyl-AMP + diphosphate + H+  (cytosol)
   Genes: SPLC1_S550780 or SPLC1_S550790

4. SP0089, EC 3.5.4.19
   phosphoribosyl-AMP + H2O => phosphoribosylformiminoAICAR-phosphate  (cytosol)
   Genes: SPLC1_S550780 or SPLC1_S550790

5. SP0090, EC 5.3.1.16
   phosphoribosylformiminoAICAR-phosphate <=> phosphoribulosylformimino-AICAR-P  (cytosol)
   Genes: SPLC1_S300140

6. SP0091, EC 2.4.2.-
   phosphoribulosylformimino-AICAR-P + L-glutamine => L-glutamate + D-erythro-imidazole-glycerol-phosphate + 5-Amino-1-(5-Phospho-D-ribosyl)imidazole-4-carboxamide + 2 H+  (cytosol)
   Genes: SPLC1_S420300 or SPLC1_S171110 or SPLC1_S101380 or SPLC1_S205280 or SPLC1_S270060

7. SP0092, EC 4.2.1.19
   D-erythro-imidazole-glycerol-phosphate => 3-(Imidazol-4-yl)-2-oxopropyl-phosphate + H2O  (cytosol)
   Genes: SPLC1_S520960 or SPLC1_S020120

8. SP0093, EC 2.6.1.9
   3-(Imidazol-4-yl)-2-oxopropyl-phosphate + L-glutamate => L-histidinol-phosphate + alpha-ketoglutarate  (cytosol)
   Genes: SPLC1_S207840 or SPLC1_S205660

9. SP0094, EC 3.1.3.15
   L-histidinol-phosphate + H2O => histidinol + phosphate  (cytosol)
   Genes: SPLC1_S520960 or SPLC1_S020120

10. SP0095, EC 1.1.1.23
   histidinol + NAD+ => histidinal + NADH + H+  (cytosol)
   Genes: SPLC1_S082380

11. SP0096, EC 1.1.1.23
   histidinal + H2O + NAD+ => L-histidine + NADH + 2 H+  (cytosol)
   Genes: SPLC1_S082380

Genes: SPLC1_S550630, SPLC1_S550780, SPLC1_S550790, SPLC1_S300140, SPLC1_S420300, SPLC1_S171110, SPLC1_S101380, SPLC1_S205280, SPLC1_S270060, SPLC1_S520960, SPLC1_S020120, SPLC1_S207840, SPLC1_S205660, SPLC1_S082380, SPLC1_S208290